Pathway figure: Ginsenoside Rg3 ameliorates myocardial glucose metabolism and insulin resistance via activating the AMPK signaling pathway
Paper: Ginsenoside Rg3 ameliorates myocardial glucose metabolism and insulin resistance via activating the AMPK signaling pathway. Jingyu Ni, et al. J Ginseng Res. 2022 Mar;46(2):235-247. PMC9058838, GA1
Possible Homo sapiens genes, matched automatically to the figure's text: IRS1, PRKAA1, PRKAA2, PRKAB1, PRKAB2, PRKAG1, PRKAG2, PRKAG3, AKT1, TBC1D4, SLC2A4, ATP8A2

Caption: Figure
